Pathway figure: New concept of peritoneal dialysis fluid (PDF) stress
Paper: Interleukin-1 Receptor-Mediated Inflammation Impairs the Heat Shock Response of Human Mesothelial Cells. Klaus Kratochwill, et al. Am J Pathol. 2011 Apr;178(4):1544-1555. PMC3078451, Figure 8
Candidate Homo sapiens genes, from OCR of the figure and alias matching: SCARA3, IL1A, ITPRIP, CUX1, IL1B, PDF, IL1R1

Caption: New concept of peritoneal dialysis fluid (PDF) stress. Scheme of mesothelial cell monolayer exposed to peritoneal dialysis PDF. The current model of cytotoxic damage is extended with the model of sterile inflammation, which is revealed by pathway analysis and confirmed in experiments simulating sterile inflammation. Danger signals, released from injured cells, lead to sterile inflammation in adjacent cells via IL-1 receptor (IL-R)-mediated pathways. This sterile inflammation affects cytoprotective responses and exacerbates cell death on PD fluid exposure.
